CCR7-stimulated phosphorylation-inhibition of AMPK
A Novel MEK-ERK-AMPK Signaling Axis Controls Chemokine Receptor CCR7-dependent Survival in Human Mature Dendritic Cells. Pilar López-Cotarelo, et al. J Biol Chem. 2015 Jan 9;290(2):827-840. PMC4294505, F9

CCR7-stimulated phosphorylation-inhibition of AMPK. Stimulation of CCR7 with CCL19 or CCL21 induces Gi,Gβγ-mediated activation of the kinases MEK1/2/ERK1/2. CCR7 also induces activation of the PI3K/Akt/mTORC1/4EBP1 and S6K pathways, which promote survival in mDCs. Active AMPK induces apoptosis in mDCs by inhibiting the pro-survival effects of mTORC1 and by promoting translocation of the transcription factor FOXO to the nucleus, where it can control the expression of the pro-apoptotic Bcl2 family member Bim. Stimulation of CCR7 regulates, through the Gi,Gβγ/MEK1/2-ERK1/2 pathway (and independently of the PI3K/Akt/mTORC1pathway), the phosphorylation of the kinase AMPK on Ser-485, which results in the inhibition of this kinase and the consequent dampening of its pro-apoptotic effects. Therefore, CCR7 promotes survival in DCs through Akt-dependent mechanisms described previously () and by promoting MEK/ERK-dependent inhibition of AMPK.

Possible Homo sapiens genes, matched automatically to the figure's text: CCL19, CCL21, CCR7
